S-Sulfo-L-cysteine
KEGG compound C05824

Properties
* Formula: C3H7NO5S2
* Exact mass: 200.9766
* Mol weight: 201.23

Reactions
* L-Cystine + Sulfate <=> S-Sulfo-L-cysteine + L-Cysteine (R02409, EC 1.8.4.3)
* O-Acetyl-L-serine + Thiosulfate <=> S-Sulfo-L-cysteine + Acetate (R03132, EC 2.5.1.144, 2.5.1.47)
* S-Glutathionyl-L-cysteine + Sulfate <=> S-Sulfo-L-cysteine + Glutathione (R04860, EC 1.8.4.3)
* S-Sulfo-L-cysteine + Glutaredoxin <=> L-Cysteine + Sulfite + Glutaredoxin disulfide (R10409)
* O-Phospho-L-serine + Thiosulfate <=> S-Sulfo-L-cysteine + Orthophosphate (R12092, EC 2.8.5.1)

Pathways
* Cysteine and methionine metabolism (map00270)
* Metabolic pathways (map01100)
* Biosynthesis of amino acids (map01230)

Cross-references
* CAS: 1637-71-4
* PubChem: 8119
* ChEBI: 27891
* PDB-CCD: CSU[PDBj]
* J-GLOBAL: J832.997D
